octopine/nopaline transport system ATP-binding protein
KEGG ortholog K10021
Symbol: occP, nocP
EC: 7.4.2.1

Pathways:
  ABC transporters (map02010)

Functional classification:
  KEGG Orthology (KO) > Brite Hierarchies > Protein families: signaling and cellular processes > Transporters
  Enzymes > 7. Translocases > 7.4  Catalysing the translocation of amino acids and peptides > 7.4.2  Linked to the hydrolysis of a nucleoside triphosphate > 7.4.2.1  ABC-type polar-amino-acid transporter
  Transporters > ABC transporters, prokaryotic type > Phosphate and amino acid transporters > Octopine/nopaline transporter

Cross-references:
  COG: COG4598
  GO: 0015424
  TC: 3.A.1.3.5 3.A.1.3.6

References:
  Walshaw DL et al. Distribution of a sub-class of bacterial ABC polar amino acid transporter and identification of an N-terminal region involved in solute specificity. FEBS Lett 414:397-401 (1997) PMID:9315727
  Valdivia RH et al. Characterization of a putative periplasmic transport system for octopine accumulation encoded by Agrobacterium tumefaciens Ti plasmid pTiA6. J Bacteriol 173:6398-405 (1991) PMID:1655707
  Zanker H et al. Opine transport genes in the octopine (occ) and nopaline (noc) catabolic regions in Ti plasmids of Agrobacterium tumefaciens. J Bacteriol 174:841-9 (1992) PMID:1732218
